PTPN2: innate immunity interactions
Curated in InnateDB. Organism: Homo sapiens.

- PTPN2 physically interacts with KPNB1 (physical interaction). gst pull down, epithelial cell, cervical cancer cell line, PMID 9261175; coimmunoprecipitation, epithelial cell, cervical cancer cell line, PMID 9261175
- PTPN2 physically interacts with STAT1 (physical interaction). coimmunoprecipitation, B cell, plasmacytoma cell line, PMID 12171910
- PTPN2 physically interacts with STAT6 (physical interaction). coimmunoprecipitation, kidney cell line, PMID 17210636; enzymatic study, PMID 17210636
- PTPN2 physically interacts with TRAF2 (physical interaction). coimmunoprecipitation, kidney cell line, PMID 15696169; anti tag coimmunoprecipitation, kidney cell line, PMID 15616169
- Phosphorylation of STAT1 by PTPN2 (dephosphorylation; PTPN2 as enzyme, STAT1 as enzyme target). dephosphorylation reaction, PMID 12923054